Curated chemical-gene interactions, Comparative Toxicogenomics Database
Organism: organism not stated

The compound results in decreased expression of:
- CCL2, SERPINE1 (PMID 21788198)

The compound results in increased expression of:
- PLAUR (PMID 21788198)

The compound results in decreased activity of protein:
- TEK (PMID 21788198)

Compound: 2-(2,6-diisopropylphenyl)-5-hydroxy-1H-isoindole-1,3-dione (MeSH C501339)
